Organism: Limosilactobacillus reuteri subsp. reuteri (strain JCM 1112) (Lactobacillus reuteri)

Member: Coproporphyrin III ferrochelatase, gene cpfC (LAR_1460), UniProt B2G944, EC 4.99.1.9
  coproporphyrin III + Fe(2+) => Fe-coproporphyrin III + 2 H(+) [RHEA:49572]
  Location: Cytoplasm
  Function: Involved in coproporphyrin-dependent heme b biosynthesis. Catalyzes the insertion of ferrous iron into coproporphyrin III to form Fe-coproporphyrin III.
  Evidence for the pathway: by sequence model

Pathway: protoheme biosynthesis (porphyrin-containing compound metabolism) in Limosilactobacillus reuteri subsp. reuteri (strain JCM 1112) (Lactobacillus reuteri).
